MetaCyc pathway: 3-chlorobenzoate degradation III (via gentisate)

2 reactions in ModelSEED biochemistry, ordered through shared intermediates.

1. rxn01884 | 3-hydroxybenzoate,NADH:oxygen oxidoreductase (6-hydroxylating) | NADH + O2 + H+ + 3-Hydroxybenzoate => H2O + NAD + Gentisate | EC 1.14.13.24
2. rxn20921 | RXN-10448.c | H+ + Cl- + 3-Hydroxybenzoate => H2O + 3-chlorobenzoate

Classes: 3-Chlorobenzoate Degradation; Chlorobenzoate Degradation; Chloroaromatic Compound Degradation; Chlorinated Compound Degradation; Aromatic Compound Degradation; Degradation/Utilization/Assimilation